cyanide degradation

Organisms with evidence: Chromobacterium violaceum
Source: MetaCyc

Steps:
1. L-cysteine + hydrogen cyanide <=> H+ + hydrogen sulfide + 3-cyano-L-alanine (EC 4.4.1.9; L-3-CYANOALANINE-SYNTHASE-RXN)
   enzyme: β-cyanoalanine synthase [Malus x domestica], encoded by CAS1 (Q1KLZ2), CAS2 (Q1KLZ1)
   enzyme: β-cyano-L-alanine synthase, gene not recorded (protein subunit of β-cyano-L-alanine synthase); cofactors: pyridoxal 5'-phosphate; inhibited by L-methionine (noncompetitive), sodium tetrahydridoborate, 3-cyano-L-alanine, EDTA, benzoate, O-acetyl-L-serine (competitive), carboxymethoxylamine
   enzyme: β-cyano-L-alanine synthase, gene not recorded
   enzyme: β-cyano-L-alanine synthase, gene not recorded; cofactors: pyridoxal 5'-phosphate; activated by pyridoxal 5'-phosphate; inhibited by sodium tetrahydridoborate, hydroxylamine
   enzyme: beta-cyanoalanine synthase [Arabidopsis thaliana], encoded by CYSC1; located in mitochondrion
   enzyme: beta-cyanoalanine synthase [Spinacia oleracea], encoded by SPIol;Bsas3;1

Genes (4): CAS1, CAS2, CYSC1, SPIol;Bsas3;1

Identifier: P401-PWY
Pathway class: Degradation/Utilization/Assimilation - Other
Linked pathways: 3-cyano-L-alanine -> cyanide detoxification I; hydrogen cyanide -> ethene biosynthesis I (plants)
Expected taxonomic range: Viridiplantae; Bacteria
References: PMID 3532718

Summary:
Chromobacterium violaceum is a cyanogenic species. Cyanide is formed as a secondary metabolite and is quickly degraded. Although the organism contains three enzymes capable of cyanide degradation, β-cyano-L-alanine synthase is the enzyme active in vivo. [PMID 3532718]
